# glutamine amidotransferase-like class 1 domain-containing protein 1
KEGG ortholog K28022
Symbol: GATD1, FERRY5

Genes in model organisms:
  Homo sapiens (human): GATD1
  Mus musculus (house mouse): Gatd1
  Rattus norvegicus (rat): Gatd1
